LTB4R2 (leukotriene B4 receptor 2)
Signalling relations curated in SPIKE. Organism: Homo sapiens.

Member of: Rhodopsin-gamma (family)